MNXR119399: patuliin synthase

Reaction: H(+) + patulin + NADPH = NADP(+) + (E)-ascladiol
Mass and charge balanced.
Compounds:
- H(+) (MNXM1; mnx:PROTON), H, charge 1, SMILES [H+]
- patulin (MNXM68985; chebi:74926), C7H6O4, charge 0, SMILES O=C1C=C2C(=CCOC2O)O1
- NADPH (MNXM738702; chebi:57783), C21H26N7O17P3, charge -4, SMILES NC(=O)C1=CN([C@@H]2O[C@H](COP(=O)([O-])OP(=O)([O-])OC[C@H]3O[C@@H](N4C=NC5=C4N=CN=C5N)[C@H](OP(=O)([O-])[O-])[C@@H]3O)[C@@H](O)[C@H]2O)C=CC1
- NADP(+) (MNXM5; chebi:58349), C21H25N7O17P3, charge -3, SMILES NC(=O)C1=CC=C[N+]([C@@H]2O[C@H](COP(=O)([O-])OP(=O)([O-])OC[C@H]3O[C@@H](N4C=NC5=C4N=CN=C5N)[C@H](OP(=O)([O-])[O-])[C@@H]3O)[C@@H](O)[C@H]2O)=C1
- (E)-ascladiol (MNXM727254; chebi:145112), C7H8O4, charge 0, SMILES O=C1C=C(CO)/C(=C\CO)O1

The same reaction in each source database:
- MetaCyc RXN-15485 (patuliin synthase): (E)-ascladiol + NADP+ => patulin + NADPH + H+
- ModelSEED rxn41082 (patuliin synthase): NADP + (5E)-5-(2-hydroxyethylidene)-4-(hydroxymethyl)furan-2-one = NADPH + H+ + Patulin
